Aminopterin
Homo sapiens, Comparative Toxicogenomics Database, MeSH D000630

Aminopterin affects the activity of protein:
- TP53 (PMID 35435491)

Aminopterin metabolite affects the activity of protein:
- TP53 (PMID 35435491)

Effects on cell and tissue processes:
- Aminopterin metabolite affects ATP biosynthetic process, in HCT116 Cells (PMID 35435491)
